MNXR179513: RXN-7877

Reaction: 24Z-ethylidene-cholest-5-en-3beta,22S-diol (MNXM13511) + NADP(+) (MNXM5) = O2 (MNXM735438) + isofucosterol (MNXM737160) + NADPH (MNXM738702)
Not balanced or not checked.
Compounds:
- 24Z-ethylidene-cholest-5-en-3beta,22S-diol (MNXM13511; chebi:173031), C29H48O2, charge 0, SMILES C/C=C(/C[C@H](O)[C@@H](C)[C@H]1CC[C@H]2[C@@H]3CC=C4C[C@@H](O)CC[C@]4(C)[C@H]3CC[C@]12C)C(C)C
- NADP(+) (MNXM5; chebi:58349), C21H25N7O17P3, charge -3, SMILES NC(=O)C1=CC=C[N+]([C@@H]2O[C@H](COP(=O)([O-])OP(=O)([O-])OC[C@H]3O[C@@H](N4C=NC5=C4N=CN=C5N)[C@H](OP(=O)([O-])[O-])[C@@H]3O)[C@@H](O)[C@H]2O)=C1
- O2 (MNXM735438; chebi:15379), O2, charge 0, SMILES O=O
- isofucosterol (MNXM737160; chebi:28604), C29H48O, charge 0, SMILES C/C=C(/CC[C@@H](C)[C@H]1CC[C@H]2[C@@H]3CC=C4C[C@@H](O)CC[C@]4(C)[C@H]3CC[C@]12C)C(C)C
- NADPH (MNXM738702; chebi:57783), C21H26N7O17P3, charge -4, SMILES NC(=O)C1=CN([C@@H]2O[C@H](COP(=O)([O-])OP(=O)([O-])OC[C@H]3O[C@@H](N4C=NC5=C4N=CN=C5N)[C@H](OP(=O)([O-])[O-])[C@@H]3O)[C@@H](O)[C@H]2O)C=CC1

The same reaction in each source database:
- ModelSEED rxn30933 (RXN-7877; reac_994): NADPH + O2 + delta5-Avenasterol = NADP + (22alpha)-hydroxy-isofucosterol
